Relations of Homo sapiens BRD10 in Comparative Toxicogenomics Database, through Pathway Commons
Gene-to-gene relations here were derived automatically, often by joining two papers through a shared chemical. They need not mean that one gene acts on the other.

BRD10 has its expression controlled by INS [PMID 28628672].
BRD10 is affected by (-)-epigallocatechin 3-gallate [PMID 22079256]; 3-isobutyl-1-methyl-7H-xanthine [PMID 28628672]; FR900359 [PMID 37730182]; Lactic Acid [PMID 30851411]; aflatoxin B1 [PMID 27153756]; aristolochic acid A [PMID 33212167]; bisphenol F [PMID 28628672]; dexamethasone [PMID 28628672]; doxorubicin [PMID 29803840]; entinostat [PMID 27188386]; indometacin [PMID 28628672]; methylmercury chloride [PMID 28001369]; ozone [PMID 35430440]; potassium chromate [PMID 22079256]; sunitinib [PMID 31533062]; urethane [PMID 28818685]; valproic acid [PMID 23179753, 25979313, 28001369, 29154799]; vorinostat [PMID 27188386].